Reaction: (S)-hydroxyoctanoyl-CoA hydro-lyase
KEGG reaction R04746

[Equation]
(S)-3-Hydroxyoctanoyl-CoA <=> trans-Oct-2-enoyl-CoA + H2O

[Compounds]
- H2O (C00001, H2O)
- (S)-3-Hydroxyoctanoyl-CoA (C05266, C29H50N7O18P3S)
- trans-Oct-2-enoyl-CoA (C05276, C29H48N7O17P3S)

[Substrate-product pairs]
- (S)-3-Hydroxyoctanoyl-CoA / trans-Oct-2-enoyl-CoA (RC01095)

[Pathways]
- Fatty acid elongation (map00062)
- Fatty acid degradation (map00071)
- Metabolic pathways (map01100)
- Fatty acid metabolism (map01212)

[Modules]
- Fatty acid elongation in mitochondria (M00085)
- beta-Oxidation (M00087)

[Enzymes]
- enoyl-CoA hydratase (EC 4.2.1.17)
- medium-chain-enoyl-CoA hydratase (EC 4.2.1.74)

[Orthologs]
- enoyl-CoA hydratase (paaF, echA, K01692): Arabidopsis ECHIA; E. coli paaF
- 3-hydroxyacyl-CoA dehydrogenase / enoyl-CoA hydratase / 3-hydroxybutyryl-CoA epimerase (fadJ, K01782): E. coli fadJ
- 3-hydroxyacyl-CoA dehydrogenase / enoyl-CoA hydratase / 3-hydroxybutyryl-CoA epimerase / enoyl-CoA isomerase (fadB, K01825): E. coli fadB
- enoyl-CoA hydratase (ECHS1, K07511): human ECHS1
- enoyl-CoA hydratase / 3-hydroxyacyl-CoA dehydrogenase / 3,2-trans-enoyl-CoA isomerase (EHHADH, K07514): human EHHADH
- enoyl-CoA hydratase / long-chain 3-hydroxyacyl-CoA dehydrogenase (HADHA, K07515): human HADHA
- enoyl-CoA hydratase/3-hydroxyacyl-CoA dehydrogenase (MFP2, K10527): Arabidopsis MFP2, AIM1
- enoyl-CoA hydratase (fadB, K13767)

[Cross-references]
- RHEA: 31202
